Aminoacyl-tRNA biosynthesis in Leuconostoc mesenteroides subsp. mesenteroides ATCC 8293
Subsystem of Koduru2022 - Leuconostoc mesenteroides subsp. mesenteroides ATCC 8293 (BioModels MODEL2311240001), a genome-scale metabolic model of Leuconostoc mesenteroides subsp. mesenteroides ATCC 8293. It holds 24 reactions and 24 genes.

1. tyrosyl-tRNA synthetase (TYRTRS), EC 6.1.1.1
   ATP + tRNA(Tyr) + L-Tyrosine => AMP + Diphosphate + L-Tyrosyl-tRNA(Tyr)  (cytoplasm)
   Genes: tyrS [LEUM_RS09950]

2. Methionyl-tRNA synthetase (METTRS), EC 6.1.1.10
   ATP + L-Methionine + tRNA(Met) => AMP + L-Methionyl-tRNA (Met) + Diphosphate  (cytoplasm)
   Genes: metG [LEUM_RS01450]

3. Seryl-tRNA synthetase (SERTRS), EC 6.1.1.11
   ATP + L-Serine + tRNA(Ser) => AMP + Diphosphate + L-Seryl-tRNA(Ser)  (cytoplasm)
   Genes: serS [LEUM_RS00875]

4. Seryl-tRNA synthetase (selenocystein) (SERTRS2), EC 6.1.1.11
   ATP + L-Serine + tRNA(SeCys) => AMP + Diphosphate + L-Seryl-tRNA(Sec)  (cytoplasm)
   Genes: serS [LEUM_RS00875]

5. Aspartyl-tRNA synthetase (ASPTRS), EC 6.1.1.12
   L-Aspartate + ATP + tRNA(Asp) => AMP + L-Aspartyl-tRNA(Asp) + Diphosphate  (cytoplasm)
   Genes: aspS [LEUM_RS06390]

6. aspartyl-tRNAAsn amidotransferase (ASPTAT), EC 6.3.5.4
   L-Aspartyl-tRNA(Asp) + ATP + L-Glutamine + H2O => ADP + L-Asparaginyl-tRNA(Asn) + L-Glutamate + H+ + Phosphate  (cytoplasm)
   Genes: gatB [LEUM_RS07725] and gatA [LEUM_RS07730] and gatC [LEUM_RS07735]

7. Glutamyl-tRNA synthetase (GLUTRS), EC 6.1.1.17
   ATP + L-Glutamate + tRNA (Glu) => AMP + L-Glutamyl-tRNA(Glu) + Diphosphate  (cytoplasm)
   Genes: gltX [LEUM_RS00770]

8. glutamyl-tRNA(Gln) amidotransferase (GLNTAL), EC 6.3.5.7
   ATP + L-Glutamine + L-Glutamyl-tRNA(Glu) + H2O => ADP + L-Glutaminyl-tRNA(Gln) + L-Glutamate + H+ + Phosphate  (cytoplasm)
   Genes: gatB [LEUM_RS07725] and gatA [LEUM_RS07730] and gatC [LEUM_RS07735]

9. Glutamyl tRNA(gln) synthetase (GLUTRS2), EC 6.1.1.17
   ATP + L-Glutamate + tRNA(Gln) => AMP + glutamine tRNA charged with glutamate + H+ + Diphosphate  (cytoplasm)
   Genes: gltX [LEUM_RS00770]

10. Glutaminyl-tRNA synthetase (GLNTRS), EC 6.1.1.18
   ATP + glutamine tRNA charged with glutamate + Ammonium => AMP + L-Glutaminyl-tRNA(Gln) + H+ + Diphosphate  (cytoplasm)
   Genes: gatA [LEUM_RS07730] and gatB [LEUM_RS07725] and gatC [LEUM_RS07735]

11. Glycyl-tRNA synthetase (GLYTRS), EC 6.1.1.14
   ATP + Glycine + tRNA(Gly) => AMP + Glycyl-tRNA(Gly) + Diphosphate  (cytoplasm)
   Genes: glyS [LEUM_RS05825] and glyQ [LEUM_RS05830]

12. Prolyl-tRNA synthetase (PROTRS), EC 6.1.1.15
   ATP + L-Proline + tRNA(Pro) => AMP + Diphosphate + L-Prolyl-tRNA(Pro)  (cytoplasm)
   Genes: LEUM_RS03355

13. Cysteinyl-tRNA synthetase (CYSTRS), EC 6.1.1.16
   ATP + L-Cysteine + tRNA(Cys) => AMP + L-Cysteinyl-tRNA(Cys) + Diphosphate  (cytoplasm)
   Genes: cysS [LEUM_RS00775]

14. Arginyl-tRNA synthetase (ARGTRS), EC 6.1.1.19
   L-Arginine + ATP + tRNA(Arg) => AMP + L-Arginyl-tRNA(Arg) + Diphosphate  (cytoplasm)
   Genes: argS [LEUM_RS05935]

15. Tryptophanyl-tRNA synthetase (TRPTRS), EC 6.1.1.2
   ATP + tRNA(Trp) + L-Tryptophan => AMP + Diphosphate + L-Tryptophanyl-tRNA(Trp)  (cytoplasm)
   Genes: trpS [LEUM_RS09040]

16. Phenylalanyl-tRNA synthetase (PHETRS), EC 6.1.1.20
   ATP + L-Phenylalanine + tRNA(Phe) => AMP + L-Phenylalanyl-tRNA(Phe) + Diphosphate  (cytoplasm)
   Genes: pheS [LEUM_RS02180] and pheT [LEUM_RS02185]

17. Histidyl-tRNA synthetase (HISTRS), EC 6.1.1.21
   ATP + L-Histidine + tRNA(His) => AMP + L-Histidyl-tRNA(His) + Diphosphate  (cytoplasm)
   Genes: hisS [LEUM_RS06395]

18. Asparaginyl-tRNA synthetase (ASNTRS), EC 6.1.1.22
   L-Asparagine + ATP + tRNA(Asn) => AMP + L-Asparaginyl-tRNA(Asn) + Diphosphate  (cytoplasm)
   Genes: asnS [LEUM_RS06740] Closed in the default model.

19. Threonyl-tRNA synthetase (THRTRS), EC 6.1.1.3
   ATP + L-Threonine + tRNA(Thr) => AMP + Diphosphate + L-Threonyl-tRNA(Thr)  (cytoplasm)
   Genes: thrS [LEUM_RS03225]

20. Leucyl-tRNA synthetase (LEUTRS), EC 6.1.1.4
   ATP + L-Leucine + tRNA(Leu) => AMP + L-Leucyl-tRNA(Leu) + Diphosphate  (cytoplasm)
   Genes: leuS [LEUM_RS03100]

21. Isoleucyl-tRNA synthetase (ILETRS), EC 6.1.1.5
   ATP + L-Isoleucine + tRNA(Ile) => AMP + L-Isoleucyl-tRNA(Ile) + Diphosphate  (cytoplasm)
   Genes: ileS [LEUM_RS07275]

22. Lysyl-tRNA synthetase (LYSTRS), EC 6.1.1.6
   ATP + L-Lysine + tRNA(Lys) => AMP + L-Lysine-tRNA (Lys) + Diphosphate  (cytoplasm)
   Genes: lysS [LEUM_RS01975]

23. Alanyl-tRNA synthetase (ALATRS), EC 6.1.1.7
   L-Alanine + ATP + tRNA(Ala) => L-Alanyl-tRNA(Ala) + AMP + Diphosphate  (cytoplasm)
   Genes: alaS [LEUM_RS02720]

24. Valyl-tRNA synthetase (VALTRS), EC 6.1.1.9
   ATP + tRNA(Val) + L-Valine => AMP + Diphosphate + L-Valyl-tRNA(Val)  (cytoplasm)
   Genes: LEUM_RS01555

Genes: tyrS, metG, serS, gatB, gatA, gatC, aspS, glyS, glyQ, LEUM_RS03355, cysS, gltX, argS, trpS, pheS, pheT, hisS, asnS, thrS, leuS, ileS, lysS, alaS, LEUM_RS01555